Pathway figure: Three key innate immune pathways for the most common retinal degenerative diseases
Paper: Modulation of three key innate immune pathways for the most common retinal degenerative diseases. Isha Akhtar‐Schäfer, et al. EMBO Mol Med. 2018 Oct;10(10):e8259. PMC6180304, F2
Automatic matches of the figure's words to Homo sapiens gene names (unchecked): C3, IFNAR1, IFNAR2, TYK2, JAK1, IRF9, STAT1, STAT2, SOCS1, SOCS3, TSPO, SIGLEC11, TAM

Caption: (1) The purines ATP and adenosine ligate to their receptors P2X7 and A2AR, respectively, which act through PKA/PKC signaling and thereby activate IKK. IKK aids to cleave and translocate NF‐κB into the nucleus and induce inflammatory gene expression and cytokine release. A2AR additionally potentiates the expression of the complement component C3 and the opsonin C1q. Neuroprotective effects were observed when A2AR and P2X7R were blocked using the selective inhibitors SCH58261 and A438079, respectively. (2) Intravitreal administration of polySia avDP20 compensates for desialylated neurons by binding to its receptor SIGLEC‐11 and inhibiting neurotoxic inflammation through its ITIM domain. During inflammation, desialylated neurons activate CR3 associated ITAM and thereby trigger excessive release of ROS via NOX2. (3) The IFN‐β pathway involves STAT1‐ and STAT2‐induced SOCS1/SOCS3 release which reduces cytokine expression through a negative feedback and inhibits IL‐6 signaling. (4) Neutralizing antibodies such as infliximab aid to neutralize cytosolic TNF‐α. (5) TSPO ligands such as XBD173 stimulate the production of neurosteroids which limit the release of pro‐inflammatory cytokines. (6) Minocycline is a potent inhibitor of NF‐κB signaling.
